beauvericin biosynthetic gene cluster from Fusarium sp. 190-020-2 (MIBiG BGC0002113)

Organism: Fusarium sp. 190-020-2 (NCBI taxon 2765005)
Biosynthetic class: other
Locus: JACTAS010000067.1, positions 15369-47769
Annotation: completeness partial, quality questionable, entry retired (Missing gene annotations).

Compounds
- beauvericin: C45H57N3O9, 806.0000 Da; SMILES CC(C)C1C(=O)N(C(C(=O)OC(C(=O)N(C(C(=O)OC(C(=O)N(C(C(=O)O1)CC2=CC=CC=C2)C)C(C)C)CC3=CC=CC=C3)C)C(C)C)CC4=CC=CC=C4)C; bioactivity: insecticidal at 2.5 micromolar; structure evidence: Mass spectrometry [doi:10.1016/j.chroma.2020.461626]; database ids npatlas:NPA001888

Annotated genes
- FubA: non-ribosomal peptide synthetase
- FubB: ketoisovalerate reductase
- FubC: ABC transporter

References: PMID 33166889, doi:10.1016/j.chroma.2020.461626, doi:10.1016/j.jip.2004.01.002